Glycine biosynthesis in Flavobacterium psychrophilum (strain ATCC 49511 / DSM 21280 / CIP 103535 / JIP02/86)

Class: Amino-acid biosynthesis

Sub-pathway: glycine from L-serine
Step 1 of 1: Serine hydroxymethyltransferase, gene glyA (FP0681), UniProt A6GXG2, EC 2.1.2.1
  (6R)-5,10-methylene-5,6,7,8-tetrahydrofolate + glycine + H2O = (6S)-5,6,7,8-tetrahydrofolate + L-serine [RHEA:15481]
  Cofactors: pyridoxal 5'-phosphate
  Location: Cytoplasm
  Function: Catalyzes the reversible interconversion of serine and glycine with tetrahydrofolate (THF) serving as the one-carbon carrier. This reaction serves as the major source of one-carbon groups required for the biosynthesis of purines, thymidylate, methionine, and other important biomolecules. Also exhibits THF-independent aldolase activity toward beta-hydroxyamino acids, producing glycine and aldehydes, via a retro-aldol mechanism.
  Evidence for the pathway: by sequence model
